Organism: Escherichia coli
Category: Metabolite Pathway / Metabolic

Reactions
1. α-D-glucose-1-phosphate + Adenosine triphosphate => ADP-glucose + Pyrophosphate; catalyst: glucose-1-phosphate adenylyltransferase (glgC); EC 2.7.7.27
2. ADP-glucose + Amylose <=> Adenosine diphosphate + Amylose; catalyst: Glycogen synthase (glgA); EC 2.4.1.21
3. Amylose <=> Glycogen; catalyst: 1,4-alpha-glucan-branching enzyme (glgB); EC 2.4.1.18; in Cytosol
4. Glycogen <=> α,α-trehalose; catalyst: Glycogen debranching enzyme (glgX); EC 3.2.1.-
5. Water + α,α-trehalose => β-D-Glucose + α-D-Glucose; catalyst: Periplasmic trehalase (treA); EC 3.2.1.28
6. Transport: β-D-Glucose [Periplasmic Space] => β-D-Glucose [Cytoplasm]; transporter: glucose PTS permease (crr, ptsG)
7. β-D-Glucose + Adenosine triphosphate => Hydrogen ion + Adenosine diphosphate + β-D-Glucose 6-phosphate; catalyst: Glucokinase (glk); EC 2.7.1.2
8. α-D-Glucose <=> β-D-Glucose; spontaneous
9. Water + α,α-trehalose => β-D-Glucose + α-D-Glucose; catalyst: Cytoplasmic trehalase (treF); EC 3.2.1.28
10. Amylose + α-D-glucose-1-phosphate <=> Glycogen + Phosphate; catalyst: maltodextrin phosphorylase (malP); EC 2.4.1.1

Proteins
Glucose-specific phosphotransferase enzyme IIA component (crr, P69783); Glycogen debranching enzyme (glgX, P15067); Periplasmic trehalase (treA, P13482); PTS system glucose-specific EIICB component (ptsG, P69786); 1,4-alpha-glucan-branching enzyme (glgB, P07762); Maltodextrin phosphorylase (malP, P00490); Glucokinase (glk, P0A6V8); Glycogen synthase (glgA, P0A6U8); Glucose-1-phosphate adenylyltransferase (glgC, P0A6V1); Cytoplasmic trehalase (treF, P62601)

Metabolites
ADP-glucose; Adenosine diphosphate; Adenosine triphosphate; Amylose; Glycogen; Hydrogen ion; Phosphate; Pyrophosphate; Water; α,α-trehalose; α-D-Glucose; α-D-glucose-1-phosphate; β-D-Glucose; β-D-Glucose 6-phosphate

Description
Threhalose biosynthesis begins with an Alpha-D-glucose-1-phosphate interacting with an ATP through a glucose-1-phosphate adenylyltransferase resulting in the release of a pyrophosphate and an ADP-glucose. The latter compound interacts in a reversible reaction with an amylose through a glycogen synthase resulting in the release of an ADP and an amylose. Amylose then interacts in a reversible reaction with 1,4-α-glucan branching enzyme resulting in a glycogen Glycogen can also be produced by a reversible reaction with Amylose through a maltodextrin phosphorylase, releasing a phosphate and a glycogen. Glycogen is then transformed into trehalose through a glycogen debranching enzyme. Alpha Alpha Trehalose can be degraded by reacting with with a water molecule through a cytoplasmic trehalase resulting in the release of a Beta-D-glucose and an Alpha-D-glucose.phosphorylated resulting in a Beta-D-glucose 6-phosphate. This compound is phosphorylated and can then join glycolysis Alpha Alpha Trehalose can be degraded in the periplasmic space by reacting with with a water molecule through a periplasmic trehalase resulting in the release of a Beta-D-glucose and an Alpha-D-glucose. The beta-D-glucose can be transported into the cytosol through a PTS permease where it is phosphorylated resulting in a Beta-D-glucose 6-phosphate. This compound can then join glycolysis

References
PMID 11081789, PMID 12626396, PMID 3131312, PMID 1744047, PMID 8837441, PMID 12105274, PMID 2883950, PMID 12065209, PMID 23302511, PMID 1825082, PMID 8391102, PMID 8892826, PMID 3097003, PMID 9278503, PMID 16738553, PMID 6283313, PMID 3037809, PMID 1339262, PMID 1320612, PMID 6300111, PMID 15687211, PMID 8041620

Pathway: Secondary Metabolites: Trehalose Biosynthesis and Metabolism (SMP0000984, PW000968)